MNXR102880: PLA2 2 16 0 18 0

Reaction: Lysophosphatidylcholine (homo sapiens, C16:0) cytosol (MNXM146409) + octadecanoate (MNXM236) = Phosphatidylcholine (homo sapiens, C16:0, C18:0) cytosol (MNXM147593) + H2O (WATER)
Not balanced or not checked.
Compounds:
- Lysophosphatidylcholine (homo sapiens, C16:0) cytosol (MNXM146409; biggM:lpchol_hs_16_0)
- octadecanoate (MNXM236; chebi:25629), C18H35O2, charge -1, SMILES CCCCCCCCCCCCCCCCCC(=O)[O-]
- Phosphatidylcholine (homo sapiens, C16:0, C18:0) cytosol (MNXM147593; biggM:pchol_hs_16_0_18_0)
- H2O (WATER; mnx:WATER), H2O, charge 0, SMILES [H]O[H]

The same reaction in each source database:
- BiGG PLA2_2_16_0_18_0 (PLA2 2 16 0 18 0): H+ + Octadecanoate (n-C18:0) + Lysophosphatidylcholine (homo sapiens, C16:0) cytosol = H2O H2O + Phosphatidylcholine (homo sapiens, C16:0, C18:0) cytosol
